Caption: CYP450 ω-hydroxylase metabolic pathway of tocotrienols.
Paper: Synthesis and Liver Microsomal Metabolic Stability Studies of a Fluoro-Substituted δ-Tocotrienol Derivative. Xingui Liu, et al. ChemMedChem. ;15(6):506-516. PMC7117802, F1
Pathway figure: CYP450 omega-hydroxylase metabolic pathway of tocotrienols
